Reaction: NAD+ + L-Mannitol <-> NADH + H+ + L-Fructose (SABIO-RK)
MetaNetX Reaction: MNXR144467

Ovis aries: L-iditol 2-dehydrogenase (EC 1.1.1.14), SORD (P07846). Source: Substrate specificity of sheep liver sorbitol dehydrogenase (PMID 9461546).
  - L-Mannitol + NAD+ => H+ + NADH + L-Fructose; tissue liver; pH 7.4, 23.5 °C; concentration(L-Mannitol) 0.15 to 3.75 M, concentration(NAD+) 0.001 M, Km(L-Mannitol) 0.75 M, kcat/Km(L-Mannitol) 470 M^-1 s^-1, kcat 0.35 s^-1
  - L-Mannitol + NAD+ => L-Fructose + H+ + NADH; tissue liver; pH 9.9, 23.5 °C; kcat/Km(L-Mannitol) 3300 M^-1 s^-1, concentration(L-Mannitol) 0.15 to 3.75 M, concentration(NAD+) 0.001 M, kcat 1.3 s^-1, Km(L-Mannitol) 0.39 M
Trichoderma reesei: L-arabinitol 4-dehydrogenase (EC 1.1.1.12), lad1 (Q96V44). Source: The metabolic role and evolution of L-arabinitol 4-dehydrogenase of Hypocrea jecorina (PMID 15128296).
  - NAD+ + L-Mannitol => H+ + L-Fructose + NADH; rate law Michaelis-Menten; recombinant; pH 8.6, 25 °C; Km(L-Mannitol) 0.037 ± 0.002 M, concentration(NAD+) 0.00025 M, kcat 0.1095 ± 0.0024 s^-1, kcat/Km(L-Mannitol) 2.97 ± 0.23 M^-1 s^-1, concentration(L-Mannitol) 0.01 to 0.1 M, Vmax 2.7e-08 ± 1e-09 mol s^-1 g^-1